Pathway figure: Molecular mechanism of SATB1 in breast cancer
Paper: SATB1 in cancer progression and metastasis: mechanisms and therapeutic potential. Jinping Bai, et al. Front Oncol. 2025;15(NA). PMC11893431, F2
Candidate Homo sapiens genes, from OCR of the figure and alias matching: SATB1, TWIST1, BRAF, MTOR, H19

Caption: Molecular mechanism of SATB1 in breast cancer. (A) SATB1 stimulates the expression of the most critical EMT-related transcription factors, Snail and Twist1, providing breast cancer cells with a strong distant metastatic ability. (B) SATB1 plays a synergistic role with HER2 in breast cancer. SATB1 can directly upregulate HER2 expression, promote cell proliferation, inhibit cell apoptosis and promote angiogenesis through a series of signaling pathways. (C) MiR130a-3p downregulates SATB1. H19, a long non-coding RNA, sponges miRNA-130a-3p, resulting in SATB1 upregulation, thus promoting breast cancer progression
